Altered brain morphology
Key event 2204, AOP-Wiki

Level of organisation: Organ
Upstream events: Decreased proliferation of cortical neural progenitor cells
Downstream events: Impairment, Learning and memory

Part of:
- Retinoic acid receptor agonism during neurodevelopment leading to impaired learning and memory (AOP 520, as key event)